Organism: Bacillus cereus (strain 03BB102)

Sub-pathway: acetyl-CoA from myo-inositol
Step 2 of 7: Inosose dehydratase, gene iolE (BCA_2600), UniProt C1EVJ4, EC 4.2.1.44
  scyllo-inosose = 3D-3,5/4-trihydroxycyclohexane-1,2-dione + H2O [RHEA:14065]
  Cofactors: glutathione, Co(2+), Mn(2+)
  Evidence for the pathway: by sequence model
Step 3 of 7: 3D-(3,5/4)-trihydroxycyclohexane-1,2-dione hydrolase, gene iolD (BCA_2599), UniProt C1EVJ3, EC 3.7.1.22
  3D-3,5/4-trihydroxycyclohexane-1,2-dione + H2O = 5-deoxy-D-glucuronate + H(+) [RHEA:25836]
  Cofactors: Mg(2+), thiamine diphosphate
  Function: Involved in the cleavage of the C1-C2 bond of 3D-(3,5/4)-trihydroxycyclohexane-1,2-dione (THcHDO) to yield 5-deoxy-glucuronate (5DG).
  Evidence for the pathway: by sequence model
Step 5 of 7: 5-dehydro-2-deoxygluconokinase, gene iolC (BCA_2597), UniProt C1EVJ1, EC 2.7.1.92
  5-dehydro-2-deoxy-D-gluconate + ATP = 6-phospho-5-dehydro-2-deoxy-D-gluconate + ADP + H(+) [RHEA:13497]
  Evidence for the pathway: by sequence model

Pathway: myo-inositol degradation into acetyl-CoA (polyol metabolism) in Bacillus cereus (strain 03BB102).
